Organism: Homo sapiens
Source: CORUM
Purification: anti bait coimmunoprecipitation
Reference: PMID 8224841

Subunits (2):
- MAX (MYC associated transcriptional regulator X): Protein max
- MYC (MYC proto-oncogene, bHLH transcription factor): Myc proto-oncogene protein

Complex: MYC-MAX complex
Cell differentiation is accompanied by a change from MYC-MAX complexes (undifferentiated cells) to MAD-MAX complexes (differentiated cells). The ability of MAD to compete with MYC for binding to MAX and to repress MYC transcriptional activation suggests that MAD opposes the function of MYC.
Functions: DNA binding; nucleus; positive regulation of DNA-templated transcription
